MNXR182362: sn-glycerol 3-phosphate:ubiquinone oxidoreductase

Reaction: ubiquinol-10 + dihydroxyacetone phosphate = ubiquinone-10 + sn-glycerol 3-phosphate
Mass and charge balanced.
Compounds:
- ubiquinol-10 (MNXM1108515; chebi:64183), C59H92O4, charge 0, SMILES COC1=C(O)C(C)=C(C/C=C(\C)CC/C=C(\C)CC/C=C(\C)CC/C=C(\C)CC/C=C(\C)CC/C=C(\C)CC/C=C(\C)CC/C=C(\C)CC/C=C(\C)CCC=C(C)C)C(O)=C1OC
- dihydroxyacetone phosphate (MNXM77; chebi:57642), C3H5O6P, charge -2, SMILES O=C(CO)COP(=O)([O-])[O-]
- ubiquinone-10 (MNXM1364539; chebi:46245), C59H90O4, charge 0, SMILES COC1=C(OC)C(=O)C(C/C=C(\C)CC/C=C(\C)CC/C=C(\C)CC/C=C(\C)CC/C=C(\C)CC/C=C(\C)CC/C=C(\C)CC/C=C(\C)CC/C=C(\C)CCC=C(C)C)=C(C)C1=O
- sn-glycerol 3-phosphate (MNXM66; chebi:57597), C3H7O6P, charge -2, SMILES O=P([O-])([O-])OC[C@H](O)CO
EC numbers: 1.1.5.3 (glycerol-3-phosphate dehydrogenase); 1.1.99.5 (Transferred entry: 1.1.5.3)

The same reaction in each source database:
- ModelSEED rxn37441 (sn-glycerol 3-phosphate:ubiquinone oxidoreductase; DL-glycerol 3-phosphate oxidase (misleading); FAD-GPDH; FAD-dependent glycerol-3-phosphate dehydrogenase; FAD-dependent sn-glycerol-3-phosphate dehydrogenase; FAD-linked L-glycerol-3-phosphate dehydrogenase; FAD-linked glycerol 3-phosphate dehydrogenase; Glycerol-3-phosphate dehydrogenase; L-3-glycerophosphate-ubiquinone oxidoreductase; L-glycerol-3-phosphate dehydrogenase (ambiguous); L-glycerophosphate dehydrogenase; NAD+-independent glycerol phosphate dehydrogenase; RXN0-5258.c.metaexp.CPD-9958_UBIQUINONE-10; alpha-glycerophosphate dehydrogenase; alpha-glycerophosphate dehydrogenase (acceptor); anaerobic glycerol-3-phosphate dehydrogenase; flavin-linked glycerol-3-phosphate dehydrogenase; flavoprotein-linked L-glycerol 3-phosphate dehydrogenase; glycerol 3-phosphate cytochrome c reductase (misleading); glycerol phosphate dehydrogenase; glycerol phosphate dehydrogenase (FAD); glycerol phosphate dehydrogenase (acceptor); glycerol-3-phosphate CoQ reductase; glycerol-3-phosphate dehydrogenase; glycerol-3-phosphate dehydrogenase (flavin-linked); glycerol-3-phosphate:CoQ reductase; glycerophosphate dehydrogenase; mGPD; pyridine nucleotide-independent L-glycerol 3-phosphate dehydrogenase; sn-glycerol 3-phosphate oxidase (misleading); sn-glycerol 3-phosphate:quinone oxidoreductase; sn-glycerol-3-phosphate dehydrogenase; sn-glycerol-3-phosphate:(acceptor) 2-oxidoreductase; sn-glycerol-3-phosphate:acceptor 2-oxidoreductase): Glycerol-3-phosphate + Ubidecarenone = Glycerone-phosphate + ubiquinol(10)
- ModelSEED rxn37444 (sn-glycerol 3-phosphate:ubiquinone oxidoreductase; DL-glycerol 3-phosphate oxidase (misleading); FAD-GPDH; FAD-dependent glycerol-3-phosphate dehydrogenase; FAD-dependent sn-glycerol-3-phosphate dehydrogenase; FAD-linked L-glycerol-3-phosphate dehydrogenase; FAD-linked glycerol 3-phosphate dehydrogenase; Glycerol-3-phosphate dehydrogenase; L-3-glycerophosphate-ubiquinone oxidoreductase; L-glycerol-3-phosphate dehydrogenase (ambiguous); L-glycerophosphate dehydrogenase; NAD+-independent glycerol phosphate dehydrogenase; RXN0-5258.p.metaexp.CPD-9958_UBIQUINONE-10; alpha-glycerophosphate dehydrogenase; alpha-glycerophosphate dehydrogenase (acceptor); anaerobic glycerol-3-phosphate dehydrogenase; flavin-linked glycerol-3-phosphate dehydrogenase; flavoprotein-linked L-glycerol 3-phosphate dehydrogenase; glycerol 3-phosphate cytochrome c reductase (misleading); glycerol phosphate dehydrogenase; glycerol phosphate dehydrogenase (FAD); glycerol phosphate dehydrogenase (acceptor); glycerol-3-phosphate CoQ reductase; glycerol-3-phosphate dehydrogenase; glycerol-3-phosphate dehydrogenase (flavin-linked); glycerol-3-phosphate:CoQ reductase; glycerophosphate dehydrogenase; mGPD; pyridine nucleotide-independent L-glycerol 3-phosphate dehydrogenase; sn-glycerol 3-phosphate oxidase (misleading); sn-glycerol 3-phosphate:quinone oxidoreductase; sn-glycerol-3-phosphate dehydrogenase; sn-glycerol-3-phosphate:(acceptor) 2-oxidoreductase; sn-glycerol-3-phosphate:acceptor 2-oxidoreductase): Glycerol-3-phosphate + Ubidecarenone = Glycerone-phosphate + ubiquinol(10)
- ModelSEED rxn37449 (anaerobic glycerol-3-phosphate dehydrogenase; DL-glycerol 3-phosphate oxidase (misleading); FAD-GPDH; FAD-dependent glycerol-3-phosphate dehydrogenase; FAD-dependent sn-glycerol-3-phosphate dehydrogenase; FAD-linked L-glycerol-3-phosphate dehydrogenase; FAD-linked glycerol 3-phosphate dehydrogenase; Glycerol-3-phosphate dehydrogenase; L-3-glycerophosphate-ubiquinone oxidoreductase; L-glycerol-3-phosphate dehydrogenase (ambiguous); L-glycerophosphate dehydrogenase; NAD+-independent glycerol phosphate dehydrogenase; RXN0-5260.m.metaexp.CPD-9958_UBIQUINONE-10; alpha-glycerophosphate dehydrogenase; alpha-glycerophosphate dehydrogenase (acceptor); flavin-linked glycerol-3-phosphate dehydrogenase; flavoprotein-linked L-glycerol 3-phosphate dehydrogenase; glycerol 3-phosphate cytochrome c reductase (misleading); glycerol phosphate dehydrogenase; glycerol phosphate dehydrogenase (FAD); glycerol phosphate dehydrogenase (acceptor); glycerol-3-phosphate CoQ reductase; glycerol-3-phosphate dehydrogenase; glycerol-3-phosphate dehydrogenase (flavin-linked); glycerol-3-phosphate:CoQ reductase; glycerophosphate dehydrogenase; mGPD; pyridine nucleotide-independent L-glycerol 3-phosphate dehydrogenase; sn-glycerol 3-phosphate oxidase (misleading); sn-glycerol 3-phosphate:quinone oxidoreductase; sn-glycerol 3-phosphate:ubiquinone oxidoreductase; sn-glycerol-3-phosphate dehydrogenase; sn-glycerol-3-phosphate:(acceptor) 2-oxidoreductase; sn-glycerol-3-phosphate:acceptor 2-oxidoreductase): Glycerol-3-phosphate + Ubidecarenone = Glycerone-phosphate + ubiquinol(10)
- ModelSEED rxn38989 (Glycerol-3-phosphate dehydrogenase; DL-glycerol 3-phosphate oxidase (misleading); FAD-GPDH; FAD-dependent glycerol-3-phosphate dehydrogenase; FAD-dependent sn-glycerol-3-phosphate dehydrogenase; FAD-linked L-glycerol-3-phosphate dehydrogenase; FAD-linked glycerol 3-phosphate dehydrogenase; L-3-glycerophosphate-ubiquinone oxidoreductase; L-glycerol-3-phosphate dehydrogenase (ambiguous); L-glycerophosphate dehydrogenase; NAD+-independent glycerol phosphate dehydrogenase; RXN0-5258.w.chlamyexp.CPD-9958_UBIQUINONE-10; alpha-glycerophosphate dehydrogenase; alpha-glycerophosphate dehydrogenase (acceptor); anaerobic glycerol-3-phosphate dehydrogenase; flavin-linked glycerol-3-phosphate dehydrogenase; flavoprotein-linked L-glycerol 3-phosphate dehydrogenase; glycerol 3-phosphate cytochrome c reductase (misleading); glycerol phosphate dehydrogenase; glycerol phosphate dehydrogenase (FAD); glycerol phosphate dehydrogenase (acceptor); glycerol-3-phosphate CoQ reductase; glycerol-3-phosphate dehydrogenase; glycerol-3-phosphate dehydrogenase (flavin-linked); glycerol-3-phosphate:CoQ reductase; glycerophosphate dehydrogenase; mGPD; pyridine nucleotide-independent L-glycerol 3-phosphate dehydrogenase; sn-glycerol 3-phosphate oxidase (misleading); sn-glycerol 3-phosphate:quinone oxidoreductase; sn-glycerol 3-phosphate:ubiquinone oxidoreductase; sn-glycerol-3-phosphate dehydrogenase; sn-glycerol-3-phosphate:(acceptor) 2-oxidoreductase; sn-glycerol-3-phosphate:acceptor 2-oxidoreductase): Glycerol-3-phosphate + Ubidecarenone = Glycerone-phosphate + ubiquinol(10)
